2 reactions in ModelSEED biochemistry, ordered through shared intermediates.

1. rxn21346 | RXN-9358.c | H+ + 1-4-Dihydroxy-2-naphthoate + all-trans-Decaprenyl diphosphate => CO2 + PPi + DMKH2-10 | EC 2.5.1.74
2. rxn25518 | RXN-9361.c | S-Adenosyl-L-methionine + DMKH2-10 <=> S-Adenosyl-homocysteine + H+ + MKH2-10 | EC 2.1.1.163

The MetaCyc pathway above is menaquinol-10 biosynthesis.
Classes: Menaquinol Biosynthesis; Quinol and Quinone Biosynthesis; Cofactor, Prosthetic Group, Electron Carrier, and Vitamin Biosynthesis
Contained in: superpathway of menaquinol-10 biosynthesis